Text mining of the figure suggests these Caenorhabditis elegans genes: vha-6, elt-2, cbp-1, cpr-5, cpr-8

Caption: The proposed model for LySR activation and regulation. In C. elegans, RNAi of specific lysosomal v-ATPase subunits (e.g., vha-6 RNAi) activates a beneficial lysosomal surveillance response (LySR) that is controlled by the GATA transcription factor ELT-2. The role of ELT-2 in LySR is dependent on CBP-1-mediated histone acetylation at H3K27Ac. Activation of LySR is typified by the up-regulation of a large panel of lysosome/proteolysis-related genes (e.g., cpr-5 and cpr-8) and thereby improves proteostasis, reduces protein aggregates, and extends the lifespan/healthspan in normal aging worms and in several worm models of neurodegenerative diseases. Dietary restriction partially hijacks the LySR pathway to promote longevity
Paper: A lysosomal surveillance response promotes healthspan in C. elegans. Liaoyuan Zheng, et al. Metabol Open. 2025 Dec;28(NA). PMC12750085, F1
Pathway figure: Proposed model for LySR activation and regulation
